4CLL7 (4-coumarate--CoA ligase-like 7, Q9M0X9), Arabidopsis thaliana
============================================================

Lipid metabolism enzyme curated in SwissLipids (SLP:000001791). Curated reactions: 9.

- CoA + hexanoate + ATP => diphosphate + AMP + hexanoyl-CoA [RHEA:43741]
- ATP + CoA + heptanoate => heptanoyl-CoA + diphosphate + AMP [RHEA:44089]
- ATP + CoA + tetradecanoate => AMP + diphosphate + tetradecanoyl-CoA [RHEA:33620]
- CoA + ATP + hexadecanoate => hexadecanoyl-CoA + diphosphate + AMP [RHEA:30752]
- CoA + ATP + octadecanoate => AMP + octadecanoyl-CoA + diphosphate [RHEA:33616]
- ATP + (9Z)-octadecenoate + CoA => (9Z)-octadecenoyl-CoA + diphosphate + AMP [RHEA:33608]
- ATP + CoA + (9Z,12Z)-octadecadienoate => AMP + diphosphate + (9Z,12Z)-octadecadienoyl-CoA [RHEA:33652]
- (9Z,12Z,15Z)-octadecatrienoate + ATP + CoA => diphosphate + (9Z,12Z,15Z)-octadecatrienoyl-CoA + AMP [RHEA:44937]
- 1 ATP + 1 OPC-6 + 1 CoA => 1 OPC-6-CoA + 1 AMP + 1 diphosphate [RHEA:54957]